Caption: Metabolic network of PGA metabolism in model bacteria B. subtilis 168. Exogenous glu can serve as a direct precursor of PGA synthesis. Alternatively, sugars are metabolized via the Embden Meyerhof (EM) pathway, PPP and TCA. αKG from TCA is then converted to L-glu (the PGA monomer) by two different enzymes—glutamine oxoglutarate aminotransferase (GOGAT), which transfers the amino group from a glutamine molecule, and Glu dehydrogenase (GluDH), which incorporates the amino group from an ammonium molecule. In the species producing L/D-PGA (such as B. subtilis), a racemization reaction to produce the D-isomer takes place. This can be produced by means of two different enzymatic reactions: the Glu racemase (RacE) directly interconverting the isomers and a 3-enzymatic-step reaction by L-glu-pyruvate aminotrasnferase (L-Glu-AT), alanine racemase (Alr), and D-glu-pyruvate aminotransferase (D-Glu-AT). D/L glu monomers are then polymerized in the active site formed by membrane-bound PgsB (B) and PgsC (C), and the elongated chain is then removed from the active site by PgsA (A). The role of PgsE (E) is still under debate, while PgdS (S) is a secreted peptidase that releases the PGA to the medium. The main metabolic pathways, TCA, GNG, and PPP, are indicated in green. The pathway leading to PGA synthesis is indicated in blue. Key enzymes, glucokinase (GK), GOGAT, GluDH, glutamine synthetase (GS), L-Glu-AT, Alr, D-Glu-AT, and RacE are indicated.
Paper: From Residues to Added-Value Bacterial Biopolymers as Nanomaterials for Biomedical Applications. Francisco G. Blanco, et al. Nanomaterials (Basel). 2021 Jun;11(6):1492. PMC8228158, F4
Pathway figure: From Residues to Added-Value Bacterial Biopolymers as Nanomaterials for Biomedical Applications
